Reaction: 5-methoxy-2-methyl-3-(all-trans-nonaprenyl)benzene-1,4-diol (MNXM10366) + a reduced two electron carrier (MNXM36) + O2 (MNXM735438) = Acceptor (MNXM8975) + 3-demethylubiquinol-9 (MNXM91407) + H2O (WATER)
Not balanced or not checked.
Compounds:
- 5-methoxy-2-methyl-3-(all-trans-nonaprenyl)benzene-1,4-diol (MNXM10366; chebi:84531), C53H82O3, charge 0, SMILES COC1=C(O)C(C/C=C(\C)CC/C=C(\C)CC/C=C(\C)CC/C=C(\C)CC/C=C(\C)CC/C=C(\C)CC/C=C(\C)CC/C=C(\C)CCC=C(C)C)=C(C)C(O)=C1
- a reduced two electron carrier (MNXM36; metacycM:Donor-H2), H4*, charge 0, SMILES [H][*]([H])([H])[H]
- O2 (MNXM735438; chebi:15379), O2, charge 0, SMILES O=O
- Acceptor (MNXM8975; keggC:C00028)
- 3-demethylubiquinol-9 (MNXM91407; chebi:84423), C53H82O4, charge 0, SMILES COC1=C(O)C(C/C=C(\C)CC/C=C(\C)CC/C=C(\C)CC/C=C(\C)CC/C=C(\C)CC/C=C(\C)CC/C=C(\C)CC/C=C(\C)CCC=C(C)C)=C(C)C(O)=C1O
- H2O (WATER; mnx:WATER), H2O, charge 0, SMILES [H]O[H]

The same reaction in each source database:
- MetaCyc: 6-methoxy-3-methyl-2-all-trans-nonaprenyl-1,4-benzoquinol + dioxygen + a reduced two electron carrier => 3-demethylubiquinol-9 + H2O + an oxidized electron carrier
- ModelSEED: O2 + 2-nonaprenyl-3-methyl-6-methoxy-1,4-benzoquinol + Donor-H2 = H2O + Acceptor + 3-demethylubiquinol-9

Names: 3-demethoxyubiquinol 3-hydroxylase
EC numbers: 1.14.99.60 (3-demethoxyubiquinol 3-hydroxylase)
Source identifiers: MetaCyc RXN-9243, ModelSEED rxn44980
MetaNetX MNXR122736
